NUP107: pathway-derived functional interactions
Reactome functional interaction network. Organism: Homo sapiens.

NUP107 acts on [activation, catalysis, same complex, shared input] KPNB1, RAN.
NUP107 acts on [activation, catalysis] KPNA1.
NUP107 acts on [activation, same complex, shared input] ALYREF, CASC3, EIF4A3, MAGOH, MAGOHB, NCBP1, NCBP2, NXF1, NXF2, NXT1, POLDIP3, RBM8A, RNPS1, SRRM1, UPF3B, XPO1.
NUP107 acts on [activation, shared input] CDC40, CHTOP, DHX38, SARNP, SLU7, SRSF1, SRSF11, SRSF2, SRSF3, SRSF4, SRSF5, SRSF6, SRSF7, SRSF9, THOC1, THOC2, THOC3, THOC5, THOC6, THOC7, U2AF1, U2AF1L4, U2AF2, ZC3H11A.
NUP107 acts on [activation] CPSF1, CPSF2, CPSF3, CPSF4, DDX20, EIF4E, FIP1L1, GEMIN2, GEMIN4, GEMIN5, GEMIN6, GEMIN7, GEMIN8, PHAX, SLBP, SMN1, SNRPB, SNRPD1, SNRPD2, SNRPD3, SNRPE, SNRPF, SNRPG, SNUPN, SYMPK, WDR33.
NUP107 acts on [catalysis, same complex, shared input] AURKB, BIRC5, CDCA8, INCENP, RANBP2.
NUP107 acts on [catalysis, same complex] UBE2I.
NUP107 acts on [catalysis, same reaction] KPNA2.
NUP107 acts on [catalysis] AGO2, GCK, GCKR, HDAC4, HIKESHI, HNRNPC, HSPA1B, IPO8, KPNA3, KPNA4, KPNA5, KPNA7, MDM2, PML, SP100, SUMO1, SUMO2, SUMO3, TOP2A, XPOT.
NUP107 inhibits (-) [inhibition] IRF3, IRF7.
NUP107 is acted on by [catalysis, same complex, shared input] PLK1.
NUP107 is acted on by [catalysis] CCNB1, CCNB2, CDK1, ESPL1, NEK6, NEK9.
NUP107 is acted on by [expression control] STAT3.
NUP107 is functionally linked, without direction, to [same complex, same reaction, shared input] CDC42, DIAPH2.
NUP107 is functionally linked, without direction, to [same complex, shared input] AAAS, AHCTF1, B9D2, BANF1, BUB1, BUB1B, BUB3, CDC20, CDCA5, CENPA, CENPC, CENPE, CENPF, CENPH, CENPI, CENPK, CENPL, CENPM, CENPN, CENPO, CENPP, CENPQ, CENPS, CENPT, CENPU, CKAP5, CLASP1, CLASP2, CLIP1, DSN1, DYNC1H1, DYNC1I1, DYNC1I2, DYNC1LI1, DYNC1LI2, DYNLL1, DYNLL2, EML4, ERCC6L, HMGA1, ITGB3BP, KIF18A, KIF2A, KIF2B, KIF2C, KNL1, KNTC1, MAD1L1, MAD2L1, MAPRE1, MIS12, NDC1, NDC80, NDE1, NDEL1, NPM1, NSL1, NUDC, NUF2, NUP133, NUP153, NUP155, NUP160, NUP188, NUP205, NUP210, NUP214, NUP35, NUP37, NUP42, NUP43, NUP50, NUP54, NUP58, NUP62, NUP85, NUP88, NUP93, NUP98, PAFAH1B1, PDS5A, PDS5B, PMF1, POM121, POM121C, PPP1CC, PSIP1, RAD21, RAE1, RANGAP1, RCC2, RPS27, SEC13, SEH1L, SGO1, SGO2, SKA1, SKA2, SMC1A, SMC3, SPC24, SPC25, SPDL1, STAG1, STAG2, TAOK1, TNPO1, TPR, WAPL, ZW10, ZWILCH, ZWINT.
NUP107 is functionally linked, without direction, to [same reaction] GLE1, PIAS3.
NUP107 is inhibited by (-) [inhibition] ISG15.